Pathway: oxidative phosphorylation
Organism: Nocardia farcinica (strain IFM 10152)

Class: Energy metabolism

Member: Probable cytochrome c oxidase subunit 1-alpha, gene ctaD1 (NFA_42940), UniProt Q5YRP8, EC 7.1.1.9
  4 Fe(II)-[cytochrome c] + O2 + 8 H(+)(in) = 4 Fe(III)-[cytochrome c] + 2 H2O + 4 H(+)(out) [RHEA:11436]
  Cofactors: Cu(2+), heme
  Location: Cell membrane; Multi-pass membrane protein
Member: Probable cytochrome c oxidase subunit 1-beta, gene ctaD2 (NFA_11940), UniProt Q5Z0K2, EC 7.1.1.9
  4 Fe(II)-[cytochrome c] + O2 + 8 H(+)(in) = 4 Fe(III)-[cytochrome c] + 2 H2O + 4 H(+)(out) [RHEA:11436]
  Cofactors: Cu(2+), heme
  Location: Cell membrane; Multi-pass membrane protein
